Pathway figure: Schematic view of photosynthetic electron transport
Paper: New direct dynamic models of protein interactions coupled to photosynthetic electron transport reactions. Galina Yu Riznichenko, et al. Biophys Rev. 2010 Aug;2(3):101-110. PMC5425662, F1

Caption: Schematic view of photosynthetic electron transport. Two thylakoid membranes and the luminal space between them are shown. Multiprotein complexes photosystem 1 (PSI), photosystem 2 (PSII), and cytochrome bf (cyt bf) are embedded in the membrane. Mobile electron carrier protein plastocyanin (Pc) diffuses in the lumen. The arrows denote electron transport. The connection with the Calvin cycle is carried out by mobile carriers Fd or Fld via FNR. Inside the multienzyme complexes of PSI, PSII, and cyt bf complex, the electron follows the “electron pathway” via a fixed sequence of carriers in the multienzyme complexes
